The Gene Transfer Agent-release Holin (GTA-Hol) Family (TC 1.E.54)
============================================================

Transporter Classification Database family. Class 1: Channels/Pores; subclass 1.E: Holins.

The gene transfer agent of Rhodobacter capsulatus (RcGTA) is a bacteriophage-like genetic element with the sole known function of horizontal gene transfer. Homologues of RcGTA genes are present in many members of the alphaproteobacteria and may serve an important role in microbial gene transfer between organisms. Transcription of RcGTA genes is induced as cultures enter the stationary phase. Westbye et al. 2013 identified the promoter of the first gene in the RcGTA structural gene cluster and showed that gene transduction frequencies depend on the growth medium. Millimolar concentrations of phosphate posttranslationally inhibit the lysis-dependent release of RcGTA from cells in both a complex medium and a defined medium. Cell lysis requires the genes rcc00555 and rcc00556, which were expressed and studied in Escherichia coli to demonstrate their functions as an endolysin and holin, respectively. Production of RcGTA is regulated by host systems, including the histidine kinase, CckA, which is required for maximal expression of rcc00555 and for maturation of RcGTA to yield gene transduction-functional particles.